Molecular circuitry of stem cell fate in skeletal muscle regeneration, ageing, and disease
Molecular circuitry of stem cell fate in skeletal muscle regeneration, ageing, and disease. Albert E. Almada, et al. Nat Rev Mol Cell Biol. ;17(5):267-279. PMC4918817, Figure 2

(A)During homeostasis most satellite cells are quiescent. (Aa) The Notch signalling pathway plays a key role in enforcing satellite cell quiescence. Upon ligand/receptor binding, the Notch Intracellular Domain (NICD, pink oval) undergoes several proteolytic cleavages (not shown), and then translocates to the nucleus where it interacts with the Recombining Binding Protein J-κ effector protein (RBPJ-κ, blue circle). The NICD:RBPJ-κ complex activates expression of target genes, including the Hes and Hey family of transcription factors, which function to inhibit MYOD. RBPJ-κ also binds the promoter of Pax7 and induces its expression. PAX7 induction further downregulates MYOD via transcription-independent mechanisms (not shown). The Forkhead (FOXO3, green circle) transcription factor can induce expression of NOTCH1 and NOTCH3 trans-membrane proteins, which facilitates Notch signalling by ensuring an adequate number of receptors are produced and shuttled to the cell membrane where they can interact with available ligands in the local environment. (Ab) Satellite cell entry into the cell cycle is inhibited through the activities of p27Kip1, which inhibits cyclin-dependant kinases (CDKs). (B) After muscle injury, activated satellite cells detect pro-myogenic stimuli from the local environment and begin proliferation. (Ba) Exposure to FGF2 induces p38α/β mitogen-activated protein kinase (MAPK) activity, which inhibits the RNA-binding destabilizing protein, Tristetraprolin (TTP), leading to stabilization of the MyoD mRNA. This allows MYOD protein to accumulate (purple circle) and induce expression of Cdc6, a DNA replication gene that promotes cell cycle entry and thus proliferation. (Bb) Another activation regulator, MYF5, is post-transcriptionally repressed by miRNA-31 (miR-31), which sequesters Myf5 mRNA into RNA granules in quiescent satellite cells (QSCs) and prevents activation of MYF5 targets. Upon muscle trauma, the RNA granules dissociate, miRNA-31 levels decrease, and MYF5 protein is produced and can activate target genes. (Bc) The Myf5 gene is also transcriptionally regulated through the activities of CARM1 (pink circle), an arginine methyl-transferase that methylates PAX7 (small purple circles on the light blue circle) leading to PAX7 association with the Histone Acetyl-Transferase complex (HAT, purple complex), and the induced expression of target genes (such as MYF5) in activated satellite cells (ASCs). (C) Satellite cells are capable of self renewal. (Ca) A balance between self-renewal and differentiation of satellite cells is acheived by the mode of cell division. Apico-basal divisions generate one self-renewing (red, Myf5-) and one differentiating cell (blue, Myf5+). On the other hand, planar divisions (parallel to the muscle fiber) are symmetric and generate two daughters that retain self-renewal capabilities. (Cb) Self-renewal of satellite cells can be followed by their return to quiescence. FOXO3 induces expression of Notch signalling genes, enabling the cascade of molecular events leading to the inhibition of MYOD-mediated differentiation and blockade of cell cycle progression. (Cc) The return to quiescence also requires Sprouty1 (Spry1), a tyrosine kinase inhibitor that inhibits FGF signalling, thereby restricting cellular proliferation.

Automatic matches of the figure's words to Homo sapiens gene names (unchecked): FOXO3, NOTCH1, HEY, PAX7, FGF2, MYF5
